superpathway of acylsucrose biosynthesis (cultivated tomato) (part 3 of 3)

Organisms with evidence: Solanum lycopersicum, Solanum pennellii
Source: PlantCyc 17.0

Reaction steps (part 3 of 3):
16. 4-(3-methylbutanoyl)sucrose + isobutanoyl-CoA => 3-isobutanoyl-4-(3-methylbutanoyl)sucrose + coenzyme A (EC 2.3.1; RXN18C3-29)
   enzyme: sucrose 4-isovalerate-3-O-isobutyryltransferase [Solanum pennellii], encoded by ASAT2; evidence: PMID 16616872, 26715757. Note: Using an genomic approach potential acyltransferases of the BAHD family have been identified in the genome of Solanum lycopsersicum presumed to be able decorating the backbone of sucrose. The orthologous gene to the Solanum lycopersicum ASAT2 encoded acyltransferase in Solanum pennellii, also referred to as ASAT2, has an amino acid identity of 95.1% to ASAT2 from Solanum lycopersicum. However, the acyltransferase ASAT2 from Solanum penellii exhibited only very low catalytic activities with sucrose-4-isovalerate and the various acyl-CoA's such as isovaleryl-CoA, isobutanoyl-CoA, 2-methylbutanoyl-CoA, decanoyl-CoA and lauroyl-CoA to form the respective sucrose-3,4-diisovalerate, sucrose-3-isobutanoyl-4-isovalerate, sucrose-3-decanoyl-4-isovalerate, sucrose-3-lauroyl-4-isovalerate and sucrose-3-(2-methyl)butyryl-4-isovalerate. Transgenic plant experiments crossing ASAT2 mutants, the Solanum pennellii ASAT2 and the ASAT2 gene of Solanum lycopersicum revealed the recessive nature of ASAT2 in Solanum pennellii. Nevertheless, mRNA of ASAT2 accumulates in I/IV-trichomes of Solanum pennellii showing the high expression of the respective ASAT2.
   enzyme: sucrose 4-isovalerate-3-O-isobutyryltransferase [Solanum lycopersicum], encoded by ASAT2; evidence: PMID 16616872, 26715757. Note: 92 genes presumably encoding for acyltransferases of the BAHD family have been identified in the genome of Solanum lycopsersicum potentially able to decorate the backbone of sucrose. Those specialized acylsucrose metabolites are found in abundance in trichomes of members of the Solanaceae family. Strong candidate genes have been silenced in RNAi transformed Solanum lycopersicum plants. The subsequent metabolic profiling revealed that the ASAT2 encoded protein from Solanum lycopsersicum was able to use monoacylated metabolites produced by the ASAT1 encoded acyltransferase, to utilize various acyl-CoA's for further acylation. The ASAT2 encoded protein was heterologously expressed in E. coli, purified to homogeneity and subjected to biochemical assays to determine catalytic properties and substrate specificities. Using the recombinant ASAT2 acyltransferase of Solanum lycopersicum and sucrose-4-isovalerate as substrate demonstrated the ability of the enzyme to efficiently use short and long chain acyl-CoA's. With the exception of the acyl donor isovaleryl-CoA which only generated negligible amounts of sucrose-3,4-diisovalerate, the ASAT2 encoded acyltransferase readily acylated the 3-position of the pyranose moiety of sucrose-4-isovalerate and formed sucrose-3-isobutanoyl-4-isovalerate with isobutanoyl-CoA, sucrose-3-decanoyl-4-isovalerate with 2-methylbutanoyl-CoA, sucrose-3-lauroyl-4-isovalerate with decanoyl-CoA and sucrose-3-(2-methyl)butyryl-4-isovalerate with lauroyl-CoA. As previously shown for ASAT1, the ASAT2 encoded protein was also inhibited by increasing concentration of the long-chain acyl-CoA lauroyl-CoA. In addition, functional complementation of introgression mutants with the ASAT2 gene restored the metabolic profile of Solanum lycopsersicum and confirmed the function of the ASAT2 encoded protein as 3-O-acyltransferase participating in the biosynthesis of a variety of oligo-acylsucroses. The function of the ASAT2 encoded acyltransferase was also shown in an in vitro experiment where all four acyltransferases (ASAT1-4) are in the mix and act simultaneously on sucrose and various acyl-CoA's producing the main acylsucrose metabolites found in Solanum lycopersicum. The substrate specificity of the ASAT2 enzyme has been shown to be dependent on two amino acid residues in the vicinity of the putative acyl-CoA-binding pocket, i.e. Val/Phe408 which strongly determined whether or not isovaleryl-CoA is used as acyl donor and Leu43 which governed the use of 2-methylbutanoyl-CoA as acyl donor. The mRNA of ASAT2 has been shown by to accumulate in the I/IV-trichomes, the presumed place of production of acylsugars in Solanum lycopersicum. The tip cells of I/IV-trichomes also highly expressed GFP (green fluorescent protein)-β-glucuronidase (GFP-GUS) reporter genes associated with ASAT2 confirming the cellular location of the enzyme.
[monoacylsucrose biosynthesis (Solanum)]
17. sucrose + lauroyl-CoA => 4-dodecanoylsucrose + coenzyme A (EC 2.3.1; RXN18C3-28)
   enzyme: sucrose 4-O-lauroyltransferase [Solanum lycopersicum], encoded by ASAT1; evidence: PMID 16616872, 26715757. Note: A functional genomics approach was used to identify genes encoding for potential acyltransferases of the BAHD family able to decorate the backbone of sucrose and forming the specialized acylsucrose metabolites abundantly found in trichomes of members of the Solanaceae family. Metabolic profiling of RNAi silenced Solanum lycopersicum plants indicated the gene ASAT1 (Solyc12g006330) as the acyltransferase involved in the first acylation step because no acylsucrose intermediates usually decorated with up to four acyl-groups have been detected in those RNAi silenced plants. In addition, ASAT1 was recombinant expressed in E. coli, purified to homogeneity and investigated in biochemical assays to determine catalytic properties and substrate specificities. The biochemical tests also showed the instability of the formed monoacylated compounds which spontaneously hydrolyzed into sucrose and the corresponding acyl group when no further decoration of the sucrose backbone by subsequent acyltransferases occurred. Moreover, RNA sequence analysis and the use of GFP (green fluorescent protein) - β-glucuronidase (GFP-GUS) reporter genes showed a high accumulation and expression of ASAT1 in the Solanum lycopersicum I/IV trichomes, the location where the biosynthesis of acylsucrose metabolites takes place. The use of transformed (RNAi) Solanum lycopersicum plants and biochemical assays confirmed that ASAT1 encoded for an acyltransferase that catalyzed the first acylation of sucrose with a variety of acyl-CoA's. It was shown that ASAT1 was able to monoacylate sucrose on the 4-position of the pyranose ring with isobutanoyl-CoA to form sucrose-4-isobutanoate, with isovaleryl-CoA forming sucrose-4-isovalerate, with 2-methylbutanoyl-CoA generating sucrose-4-(2-methyl)butanoate, using decanoyl-CoA to form sucrose-4-decanoate and finally utilizing lauroyl-CoA to form sucrose mono-4-lauroate. The latter, i.e. lauroyl-CoA was also found to inhibit the acylation reaction with increasing substrate concentration.
   enzyme: sucrose 4-O-lauroyltransferase [Solanum pennellii], encoded by ASAT1; evidence: PMID 16616872, 26715757. Note: A functional genomics approach was used to identify genes encoding for potential acyltransferases of the BAHD family able to decorate the backbone of sucrose and forming the specialized acylsucrose metabolites abundantly found in trichomes of members of the Solanaceae family. The Solanum pennellii Sp-ASAT1 gene is orthologous to the Solanum lycopersicum Sl-ASAT1 gene. It has a 97.0% amino acid identity with Sl-ASAT1 and been shown to encode for an enzyme that catalyzes the acylation of the 4-position on the pyranose ring of sucrose with a variety of acyl-CoA's, i.e. with isovaleryl-CoA forming sucrose-4-isovalerate, and isobutanoyl-CoA to form sucrose-4-isobutanoate, with 2-methylbutanoyl-CoA generating sucrose-4-(2-methyl)butanoate, using decanoyl-CoA to form sucrose-4-decanoate and finally utilizing lauroyl-CoA to form sucrose mono-4-lauroate.
18. sucrose + decanoyl-CoA => 4-decanoylsucrose + coenzyme A (EC 2.3.1; RXN18C3-27)
   enzyme: sucrose 4-O-decanoyltransferase [Solanum lycopersicum], encoded by ASAT1; evidence: PMID 16616872, 26715757. Note: A functional genomics approach was used to identify genes encoding for potential acyltransferases of the BAHD family able to decorate the backbone of sucrose and forming the specialized acylsucrose metabolites abundantly found in trichomes of members of the Solanaceae family. Metabolic profiling of RNAi silenced Solanum lycopersicum plants indicated the gene ASAT1 (Solyc12g006330) as the acyltransferase involved in the first acylation step because no acylsucrose intermediates usually decorated with up to four acyl-groups have been detected in those RNAi silenced plants. In addition, ASAT1 was recombinant expressed in E. coli, purified to homogeneity and investigated in biochemical assays to determine catalytic properties and substrate specificities. The biochemical tests also showed the instability of the formed monoacylated compounds which spontaneously hydrolyzed into sucrose and the corresponding acyl group when no further decoration of the sucrose backbone by subsequent acyltransferases occurred. Moreover, RNA sequence analysis and the use of GFP (green fluorescent protein) - β-glucuronidase (GFP-GUS) reporter genes showed a high accumulation and expression of ASAT1 in the Solanum lycopersicum I/IV trichomes, the location where the biosynthesis of acylsucrose metabolites takes place. The use of transformed (RNAi) Solanum lycopersicum plants and biochemical assays confirmed that ASAT1 encoded for an acyltransferase that catalyzed the first acylation of sucrose with a variety of acyl-CoA's. It was shown that ASAT1 was able to monoacylate sucrose on the 4-position of the pyranose ring with isobutanoyl-CoA to form sucrose-4-isobutanoate, with isovaleryl-CoA forming sucrose-4-isovalerate, with 2-methylbutanoyl-CoA generating sucrose-4-(2-methyl)butanoate, using decanoyl-CoA to form sucrose-4-decanoate and finally utilizing lauroyl-CoA to form sucrose mono-4-lauroate. The latter, i.e. lauroyl-CoA was also found to inhibit the acylation reaction with increasing substrate concentration.
   enzyme: sucrose 4-O-decanoyltransferase [Solanum pennellii], encoded by ASAT1; evidence: PMID 16616872, 26715757. Note: A functional genomics approach was used to identify genes encoding for potential acyltransferases of the BAHD family able to decorate the backbone of sucrose and forming the specialized acylsucrose metabolites abundantly found in trichomes of members of the Solanaceae family. The Solanum pennellii Sp-ASAT1 gene is orthologous to the Solanum lycopersicum Sl-ASAT1 gene. It has a 97.0% amino acid identity with Sl-ASAT1 and been shown to encode for an enzyme that catalyzes the acylation of the 4-position on the pyranose ring of sucrose with a variety of acyl-CoA's, i.e. with isovaleryl-CoA forming sucrose-4-isovalerate, and isobutanoyl-CoA to form sucrose-4-isobutanoate, with 2-methylbutanoyl-CoA generating sucrose-4-(2-methyl)butanoate, using decanoyl-CoA to form sucrose-4-decanoate and finally utilizing lauroyl-CoA to form sucrose mono-4-lauroate.
19. sucrose + 2-methylbutanoyl-CoA => 4-(2-methylbutanoyl)sucrose + coenzyme A (EC 2.3.1; RXN18C3-26)
   enzyme: sucrose 4-O-2-methyl-butyryltransferase [Solanum lycopersicum], encoded by ASAT1; evidence: PMID 16616872, 26715757. Note: A functional genomics approach was used to identify genes encoding for potential acyltransferases of the BAHD family able to decorate the backbone of sucrose and forming the specialized acylsucrose metabolites abundantly found in trichomes of members of the Solanaceae family. Metabolic profiling of RNAi silenced Solanum lycopersicum plants indicated the gene ASAT1 (Solyc12g006330) as the acyltransferase involved in the first acylation step because no acylsucrose intermediates usually decorated with up to four acyl-groups have been detected in those RNAi silenced plants. In addition, ASAT1 was recombinant expressed in E. coli, purified to homogeneity and investigated in biochemical assays to determine catalytic properties and substrate specificities. The biochemical tests also showed the instability of the formed monoacylated compounds which spontaneously hydrolyzed into sucrose and the corresponding acyl group when no further decoration of the sucrose backbone by subsequent acyltransferases occurred. Moreover, RNA sequence analysis and the use of GFP (green fluorescent protein) - β-glucuronidase (GFP-GUS) reporter genes showed a high accumulation and expression of ASAT1 in the Solanum lycopersicum I/IV trichomes, the location where the biosynthesis of acylsucrose metabolites takes place. The use of transformed (RNAi) Solanum lycopersicum plants and biochemical assays confirmed that ASAT1 encoded for an acyltransferase that catalyzed the first acylation of sucrose with a variety of acyl-CoA's. It was shown that ASAT1 was able to monoacylate sucrose on the 4-position of the pyranose ring with isobutanoyl-CoA to form sucrose-4-isobutanoate, with isovaleryl-CoA forming sucrose-4-isovalerate, with 2-methylbutanoyl-CoA generating sucrose-4-(2-methyl)butanoate, using decanoyl-CoA to form sucrose-4-decanoate and finally utilizing lauroyl-CoA to form sucrose mono-4-lauroate. The latter, i.e. lauroyl-CoA was also found to inhibit the acylation reaction with increasing substrate concentration.
   enzyme: sucrose 4-O-2-methyl-butyryltransferase [Solanum pennellii], encoded by ASAT1; evidence: PMID 16616872, 26715757. Note: A functional genomics approach was used to identify genes encoding for potential acyltransferases of the BAHD family able to decorate the backbone of sucrose and forming the specialized acylsucrose metabolites abundantly found in trichomes of members of the Solanaceae family. The Solanum pennellii Sp-ASAT1 gene is orthologous to the Solanum lycopersicum Sl-ASAT1 gene. It has a 97.0% amino acid identity with Sl-ASAT1 and been shown to encode for an enzyme that catalyzes the acylation of the 4-position on the pyranose ring of sucrose with a variety of acyl-CoA's, i.e. with isovaleryl-CoA forming sucrose-4-isovalerate, and isobutanoyl-CoA to form sucrose-4-isobutanoate, with 2-methylbutanoyl-CoA generating sucrose-4-(2-methyl)butanoate, using decanoyl-CoA to form sucrose-4-decanoate and finally utilizing lauroyl-CoA to form sucrose mono-4-lauroate.
20. sucrose + 3-methylbutanoyl-CoA => 4-(3-methylbutanoyl)sucrose + coenzyme A (EC 2.3.1; RXN18C3-25)
   enzyme: sucrose 4-O-isovaleryltransferase [Solanum lycopersicum], encoded by ASAT1; evidence: PMID 16616872, 26715757. Note: A functional genomics approach was used to identify genes encoding for potential acyltransferases of the BAHD family able to decorate the backbone of sucrose and forming the specialized acylsucrose metabolites abundantly found in trichomes of members of the Solanaceae family. Metabolic profiling of RNAi silenced Solanum lycopersicum plants indicated the gene ASAT1 (Solyc12g006330) as the acyltransferase involved in the first acylation step because no acylsucrose intermediates usually decorated with up to four acyl-groups have been detected in those RNAi silenced plants. In addition, ASAT1 was recombinant expressed in E. coli, purified to homogeneity and investigated in biochemical assays to determine catalytic properties and substrate specificities. The biochemical tests also showed the instability of the formed monoacylated compounds which spontaneously hydrolyzed into sucrose and the corresponding acyl group when no further decoration of the sucrose backbone by subsequent acyltransferases occurred. Moreover, RNA sequence analysis and the use of GFP (green fluorescent protein) - β-glucuronidase (GFP-GUS) reporter genes showed a high accumulation and expression of ASAT1 in the Solanum lycopersicum I/IV trichomes, the location where the biosynthesis of acylsucrose metabolites takes place. The use of transformed (RNAi) Solanum lycopersicum plants and biochemical assays confirmed that ASAT1 encoded for an acyltransferase that catalyzed the first acylation of sucrose with a variety of acyl-CoA's. It was shown that ASAT1 was able to monoacylate sucrose on the 4-position of the pyranose ring with isobutanoyl-CoA to form sucrose-4-isobutanoate, with isovaleryl-CoA forming sucrose-4-isovalerate, with 2-methylbutanoyl-CoA generating sucrose-4-(2-methyl)butanoate, using decanoyl-CoA to form sucrose-4-decanoate and finally utilizing lauroyl-CoA to form sucrose mono-4-lauroate. The latter, i.e. lauroyl-CoA was also found to inhibit the acylation reaction with increasing substrate concentration.
   enzyme: sucrose 4-O-isovaleryltransferase [Solanum pennellii], encoded by ASAT1; evidence: PMID 16616872, 26715757. Note: A functional genomics approach was used to identify genes encoding for potential acyltransferases of the BAHD family able to decorate the backbone of sucrose and forming the specialized acylsucrose metabolites abundantly found in trichomes of members of the Solanaceae family. The Solanum pennellii Sp-ASAT1 gene is orthologous to the Solanum lycopersicum Sl-ASAT1 gene. It has a 97.0% amino acid identity with Sl-ASAT1 and been shown to encode for an enzyme that catalyzes the acylation of the 4-position on the pyranose ring of sucrose with a variety of acyl-CoA's, i.e. with isovaleryl-CoA forming sucrose-4-isovalerate, and isobutanoyl-CoA to form sucrose-4-isobutanoate, with 2-methylbutanoyl-CoA generating sucrose-4-(2-methyl)butanoate, using decanoyl-CoA to form sucrose-4-decanoate and finally utilizing lauroyl-CoA to form sucrose mono-4-lauroate.
21. sucrose + isobutanoyl-CoA => 4-(isobutanoyl)sucrose + coenzyme A (EC 2.3.1; RXN18C3-24)
   enzyme: sucrose 4-O-isobutyryltransferase [Solanum lycopersicum], encoded by ASAT1; inhibited by lauroyl-CoA; evidence: PMID 16616872, 26715757. Note: A functional genomics approach was used to identify genes encoding for potential acyltransferases of the BAHD family able to decorate the backbone of sucrose and forming the specialized acylsucrose metabolites abundantly found in trichomes of members of the Solanaceae family. Metabolic profiling of RNAi silenced Solanum lycopersicum plants indicated the gene ASAT1 (Solyc12g006330) as the acyltransferase involved in the first acylation step because no acylsucrose intermediates usually decorated with up to four acyl-groups have been detected in those RNAi silenced plants. In addition, ASAT1 was recombinant expressed in E. coli, purified to homogeneity and investigated in biochemical assays to determine catalytic properties and substrate specificities. The biochemical tests also showed the instability of the formed monoacylated compounds which spontaneously hydrolyzed into sucrose and the corresponding acyl group when no further decoration of the sucrose backbone by subsequent acyltransferases occurred. Moreover, RNA sequence analysis and the use of GFP (green fluorescent protein) - β-glucuronidase (GFP-GUS) reporter genes showed a high accumulation and expression of ASAT1 in the Solanum lycopersicum I/IV trichomes, the location where the biosynthesis of acylsucrose metabolites takes place. The use of transformed (RNAi) Solanum lycopersicum plants and biochemical assays confirmed that ASAT1 encoded for an acyltransferase that catalyzed the first acylation of sucrose with a variety of acyl-CoA's. It was shown that ASAT1 was able to monoacylate sucrose on the 4-position of the pyranose ring with isobutanoyl-CoA to form sucrose-4-isobutanoate, with isovaleryl-CoA forming sucrose-4-isovalerate, with 2-methylbutanoyl-CoA generating sucrose-4-(2-methyl)butanoate, using decanoyl-CoA to form sucrose-4-decanoate and finally utilizing lauroyl-CoA to form sucrose mono-4-lauroate. The latter, i.e. lauroyl-CoA was also found to inhibit the acylation reaction with increasing substrate concentration.
   enzyme: sucrose 4-O-isobutyryltransferase [Solanum pennellii], encoded by ASAT1; evidence: PMID 16616872, 26715757. Note: A functional genomics approach was used to identify genes encoding for potential acyltransferases of the BAHD family able to decorate the backbone of sucrose and forming the specialized acylsucrose metabolites abundantly found in trichomes of members of the Solanaceae family. The Solanum pennellii Sp-ASAT1 gene is orthologous to the Solanum lycopersicum Sl-ASAT1 gene. It has a 97.0% amino acid identity with Sl-ASAT1 and been shown to encode for an enzyme that catalyzes the acylation of the 4-position on the pyranose ring of sucrose with a variety of acyl-CoA's, i.e. with isovaleryl-CoA forming sucrose-4-isovalerate, and isobutanoyl-CoA to form sucrose-4-isobutanoate, with 2-methylbutanoyl-CoA generating sucrose-4-(2-methyl)butanoate, using decanoyl-CoA to form sucrose-4-decanoate and finally utilizing lauroyl-CoA to form sucrose mono-4-lauroate.

Genes (6): ASAT4, ASAT3, ASAT3-P, ASAT3-F, ASAT2, ASAT1
